Possible Homo sapiens genes, matched automatically to the figure's text: ATR, RAD51, H2AX

Caption: Model for EBV related chemoresistance.Notes: EBV activates the ATR-mediated DDR pathway, which is characterized by enhanced phosphorylation of the pathway proteins RPA32, CHK1, and H2AX. During CDDP- or 5-FU-induced DDR in EBV-positive CNE1, ATRi leads to enhanced p53 phosphorylation, resulting in S-phase arrest and initiation of a p53-mediated apoptosis pathway. Meanwhile, ATRi also impairs Rad51 formation, leading to ineffective HR repair.Abbreviations: 5-FU, 5-fluorouracil; ATM, ataxia telangiectasia mutation; ATR, ATM and Rad-3 related; ATRi, ATR interference; CDDP, cisplatin; DDR, DNA damage response; EBV, Epstein–Barr virus; HR, homologous recombination.
Paper: ATR activated by EB virus facilitates chemotherapy resistance to cisplatin or 5-fluorouracil in human nasopharyngeal carcinoma. Bo Zhang, et al. Cancer Manag Res. 2019;11:573-585. PMC6331066, F7
Pathway figure: Model for EBV related chemoresistance.Notes: EBV activates the ATR-mediated DDR pathway, which is characterized by enhanced phosphorylation of the pathway proteins RPA32, CHK1, and H2AX
